Organism: Homo sapiens
Source: DisGeNet, disease

Members (39):
- AKT1, BCOR, BMI1, BRD4, CCNB3, CHEK2, CYP3A4, DHFR, EGFR, EIF2S1, ESRRA, EXT1, EXT2, EZH2, FOLR1, GRM4, GSTP1, JUN, KCNH1, LOX, MET, MMP2, MST1R, MYC, NR1I2, PHLDA2, PRDX2, RB1, RFC1, RGS1, RUNX2, SIRT1, TAF15, TOPORS, TP53, VEGFA, WRN, WT1, ZW10

Category: Osteosarcoma